RRF1 (SGD:S000001080)
Organism: Saccharomyces cerevisiae S288C
Type: Gene Ontology causal activity model

Annotated activities:
- RRF1 acts in mitochondrial translation [mutant phenotype: PMID 12853640]
- RRF1 has translation release factor activity [sequence orthology: PMID 9746366]
Other statements:
- RRF1 (located in mitochondrion) [direct assay: PMID 12853640]